Caption: Scheme of GD collagen effects on osteoblastogenesis and osteoclastogenesis signaling pathways.
Paper: Collagen Extract Derived from Yeonsan Ogye Chicken Increases Bone Microarchitecture by Suppressing the RANKL/OPG Ratio via the JNK Signaling Pathway. Kaudjhis Patrick Ulrich N’deh, et al. Nutrients. 2020 Jul;12(7):1967. PMC7400104, Figure 8
Pathway figure: Scheme of GD collagen effects on osteoblastogenesis and osteoclastogenesis signaling pathways
